trpm4a (ZFIN:ZDB-GENE-090302-3)
GO-CAM causal activity model. Organism: Danio rerio.

Annotated activities:
- trpm4a has calcium-activated cation channel activity [direct assay: PMID 26432160]